Relations of Homo sapiens ATP6V0B in Comparative Toxicogenomics Database, through Pathway Commons
Gene-to-gene relations here were derived automatically, often by joining two papers through a shared chemical. They need not mean that one gene acts on the other.

ATP6V0B has its expression controlled by INS [PMID 28628672].
ATP6V0B is affected by 3-isobutyl-1-methyl-7H-xanthine [PMID 28628672]; Arsenic Trioxide [PMID 29633893]; CGP 52608 [PMID 28238834]; Delta(9)-tetrahydrocannabinol [PMID 29691375]; N(alpha)-methyl-L-tryptophan [PMID 31054353]; Tanshinone I [PMID 15849732]; Vanadium [PMID 19000753]; acetylsalicylic acid [PMID 15928584]; acrylamide [PMID 32763439]; all-trans-retinoic acid [PMID 33167477]; aristolochic acid A [PMID 33212167]; bisphenol A [PMID 25181051, 30903817, 31601247]; bisphenol F [PMID 28628672]; cadmium atom [PMID 24376830]; cobalt dichloride [PMID 19320972, 24386269]; copper(II) sulfate [PMID 19549813]; crocidolite asbestos [PMID 29523930]; cyclosporin A [PMID 19770486, 20106945]; dexamethasone [PMID 28628672]; diuron [PMID 35967413]; ethanol [PMID 29432896]; indometacin [PMID 28628672]; isobutanol [PMID 29432896]; isotretinoin [PMID 20436886]; methyl methanesulfonate [PMID 23649840, 26011545].
ATP6V0B is affected by ozone [PMID 35430440]; quercetin [PMID 15309432]; rotenone [PMID 31648047, 33512557]; urethane [PMID 28818685]; valproic acid [PMID 23179753, 25979313, 28001369, 29154799].
ATP6V0B is in a complex with RORA.